Reaction: (6Z,9Z,12Z,15Z)-hexadecatetraenoate (C16:4) (MNXM1093119) + Galactosylglycerol (MNXM1102734) + (5Z,8Z,11Z,14Z,17Z)-eicosapentaenoate (MNXM727959) = 1,2-Diacyl-3-O-galactosyl-sn-glycerol(20:5(5Z,8Z,11Z,14Z,17Z)/16:4(6Z,9Z,12Z,15Z)) (MNXM1093381) + 2 H2O (WATER)
Not balanced or not checked.
Compounds:
- (6Z,9Z,12Z,15Z)-hexadecatetraenoate (C16:4) (MNXM1093119; biggM:hd691215ea)
- Galactosylglycerol (MNXM1102734; biggM:ggl)
- (5Z,8Z,11Z,14Z,17Z)-eicosapentaenoate (MNXM727959; chebi:58562), C20H29O2, charge -1, SMILES CC/C=C\C/C=C\C/C=C\C/C=C\C/C=C\CCCC(=O)[O-]
- 1,2-Diacyl-3-O-galactosyl-sn-glycerol(20:5(5Z,8Z,11Z,14Z,17Z)/16:4(6Z,9Z,12Z,15Z)) (MNXM1093381; biggM:mgdg205n3164n1)
- H2O (WATER; mnx:WATER), H2O, charge 0, SMILES [H]O[H]

The same reaction in each source database:
- BiGG: Galactosylglycerol C9H18O8 + 2 H+ + Timnodonic acid C20:5, n-3 + (6Z,9Z,12Z,15Z)-hexadecatetraenoate (C16:4) = 2 H2O H2O + 1,2-Diacyl-3-O-galactosyl-sn-glycerol(20:5(5Z,8Z,11Z,14Z,17Z)/16:4(6Z,9Z,12Z,15Z))

Names: Galactolipid acylhydrolase (MGDG)(20:5(5Z,8Z,11Z,14Z,17Z)/16:4(6Z,9Z,12Z,15Z))

Source identifiers: BiGG MGDGH_EPA_HDTTE_h
MetaNetX MNXR159638
